PHLDA2 (Homo sapiens): relations recorded in Comparative Toxicogenomics Database
This database curates links between chemicals and genes. Its gene-to-gene pairs are inferred by rule, often only because both genes are linked to the same chemical, so the cited papers may not show a direct effect.

PHLDA2 has its expression controlled by INS [PMID 28628672]; NOG [PMID 27188386]; PIK3CA [PMID 20453058]; TGFB1 [PMID 30165855].
PHLDA2 is affected by (-)-epigallocatechin 3-gallate [PMID 22079256]; 17beta-estradiol [PMID 22574217, 23019147, 30165855, 31614463]; 2,3,7,8-tetrachlorodibenzodioxine [PMID 26238291, 29704546, 33387578]; 2-palmitoylglycerol [PMID 37199045]; 3-isobutyl-1-methyl-7H-xanthine [PMID 28628672]; 4-\{[(5,5,8,8-tetramethyl-5,6,7,8-tetrahydronaphthalen-2-yl)carbonyl]amino\}benzoic acid [PMID 16982809]; 5-aza-2'-deoxycytidine [PMID 21856257]; Arsenic Trioxide [PMID 15761015]; BKM120 [PMID 36139627]; CH-223191 [PMID 29704546]; Copper [PMID 24690739]; Enterolactone [PMID 19167446]; FR900359 [PMID 37730182]; L-ascorbic acid [PMID 17639512]; Licochalcone B [PMID 33647349]; N-Nitrosopyrrolidine [PMID 32234424]; N-nitrosodiethylamine [PMID 21527772]; N-nitrosodimethylamine [PMID 17547211]; Resveratrol [PMID 23557933]; Rosiglitazone [PMID 16982809]; Zinc deficiency [PMID 18593933]; aflatoxin B1 [PMID 20106945, 21641981, 22100608, 27153756, 32234424]; all-trans-retinoic acid [PMID 16788091, 23830798]; aristolochic acid A [PMID 33212167]; azathioprine [PMID 22623647].
PHLDA2 is affected by belinostat [PMID 26272509, 27188386]; benzo[a]pyrene [PMID 20106945, 21632981, 21871943, 22316170, 26238291, 27901495 and 1 more]; benzo[a]pyrene diol epoxide I [PMID 19150397, 26238291]; bis(2-ethylhexyl) phthalate [PMID 31163220]; bisphenol A [PMID 25181051, 28628672, 30903817]; butanal [PMID 26079696]; carbamazepine [PMID 25979313]; cinnamaldehyde [PMID 19524605]; cisplatin [PMID 21858171]; cobalt dichloride [PMID 19320972, 19376846, 24612858]; copper(II) sulfate [PMID 19549813]; coumestrol [PMID 19167446]; cyclophosphamide [PMID 17403535]; cyclosporin A [PMID 20106945, 21632981, 25562108]; cylindrospermopsin [PMID 24921660]; dexamethasone [PMID 28628672]; diazinon [PMID 22964155]; dinophysistoxin 1 [PMID 28939011]; disulfiram [PMID 24690739]; dorsomorphin [PMID 27188386]; doxorubicin [PMID 29803840]; entinostat [PMID 26272509, 27188386]; folic acid [PMID 21867686]; formaldehyde [PMID 23649840]; genistein [PMID 15256057, 23019147, 29458080].
PHLDA2 is affected by hydrogen peroxide [PMID 20044591, 23410634]; indometacin [PMID 28628672]; irinotecan [PMID 20185912]; iron dichloride [PMID 35984750]; isotretinoin [PMID 20436886]; menadione [PMID 20044591, 23410634]; mercury dibromide [PMID 26272509, 27188386]; methylisothiazolinone [PMID 31629900]; methylmercury chloride [PMID 23179753, 26272509, 27188386, 28001369]; nickel dichloride [PMID 17547211, 24612858]; p-chloromercuribenzoic acid [PMID 26272509, 27188386]; panobinostat [PMID 26272509, 27188386]; paracetamol [PMID 26690555, 29067470, 33387578]; pentanal [PMID 26079696]; phenylmercury acetate [PMID 26272509, 27188386]; piroxicam [PMID 21858171]; potassium chromate [PMID 22079256]; potassium dichromate [PMID 23718831]; progesterone [PMID 18037150]; quercetin [PMID 17639512, 21632981]; rigosertib [PMID 22351695]; silicon dioxide [PMID 25895662]; sodium arsenite [PMID 21281968, 29361514, 34032870]; sotorasib [PMID 36139627]; temozolomide [PMID 31758290].
PHLDA2 is affected by tert-butyl hydroperoxide [PMID 15336504, 23410634]; trametinib [PMID 36139627]; trichostatin A [PMID 24935251, 26272509, 27188386]; troglitazone [PMID 19140230]; urethane [PMID 28818685]; valproic acid [PMID 23179753, 24383497, 24935251, 25064622, 25979313, 26272509 and 3 more]; vorinostat [PMID 26272509, 27188386].